bucher1 (SBML model, repository ICB-DCM/solverstudy)

Compartments: cell (size 0.0142) GO:0005623; compartment (size 1); medium (size 2) BTO:0000316

Species
- ASL_b [cell]: initial 0; PubChem 6483036
- ASL_c [cell]: initial 0; PubChem 6483036
- ASL_m [medium]: initial 30.56; PubChem 6483036
- ASLoOH_b [cell]: initial 0; PubChem 6483036
- ASLoOH_c [cell]: initial 0; PubChem 6483036
- ASLoOH_m [medium]: initial 0; PubChem 6483036
- ASLpOH_b [cell]: initial 0; PubChem 6483036
- ASLpOH_c [cell]: initial 0; PubChem 6483036
- ASLpOH_m [medium]: initial 0; PubChem 6483036
- AS_b [cell]: initial 0; CHEBI:39548
- AS_c [cell]: initial 0; CHEBI:39548
- AS_m [medium]: initial 8797.15; CHEBI:39548; PubChem 60823
- ASoOH_b [cell]: initial 0; CHEBI:39548
- ASoOH_c [cell]: initial 0; CHEBI:39548
- ASoOH_m [medium]: initial 0; CHEBI:39548
- ASpOH_b [cell]: initial 0; CHEBI:39548
- ASpOH_c [cell]: initial 0; CHEBI:39548
- ASpOH_m [medium]: initial 0; CHEBI:39548

Reactions
1. ASL_Prot (biochemical reaction): ASL_c [cell] => ASL_b [cell]
   rate = Prot_k1 * ((1 - fu_ASL) / fu_ASL * ASL_c - ASL_b)
2. ASLoOH_Prot (biochemical reaction): ASLoOH_c [cell] => ASLoOH_b [cell]
   rate = Prot_k1 * ((1 - fu_ASL) / fu_ASL * ASLoOH_c - ASLoOH_b)
3. ASLpOH_Prot (biochemical reaction): ASLpOH_c [cell] => ASLpOH_b [cell]
   rate = Prot_k1 * ((1 - fu_ASL) / fu_ASL * ASLpOH_c - ASLpOH_b)
4. AS_Prot (biochemical reaction): AS_c [cell] => AS_b [cell]
   rate = Prot_k1 * ((1 - fu_AS) / fu_AS * AS_c - AS_b)
5. ASoOH_Prot (biochemical reaction): ASoOH_c [cell] => ASoOH_b [cell]
   rate = Prot_k1 * ((1 - fu_AS) / fu_AS * ASoOH_c - ASoOH_b)
6. ASpOH_Prot (biochemical reaction): ASpOH_c [cell] => ASpOH_b [cell]
   rate = Prot_k1 * ((1 - fu_AS) / fu_AS * ASpOH_c - ASpOH_b)
7. CR_oOH (biochemical reaction): ASLoOH_c [cell] => ASoOH_c [cell]
   rate = (k_CR_ASL_c + k_PON_OH_c) * ASLoOH_c
8. CR_pOH (biochemical reaction): ASLpOH_c [cell] => ASpOH_c [cell]
   rate = (k_CR_ASL_c + k_PON_OH_c) * ASLpOH_c
9. CYP3A4_ASLoOH (biochemical reaction): ASL_c [cell] => ASLoOH_c [cell]
   modifier: AS_c [cell] (lowers the rate)
   rate = CYP3A4_ASLoOH_Vmax / CYP3A4_ASLoOH_Km1 * ASL_c / (1 + AS_c / CYP3A4_ASpOH_Km1 + AS_c / CYP3A4_ASoOH_Km1 + ASL_c / CYP3A4_ASLpOH_Km1 + ASL_c / CYP3A4_ASLoOH_Km1)
10. CYP3A4_ASLpOH (biochemical reaction): ASL_c [cell] => ASLpOH_c [cell]
   modifier: AS_c [cell] (lowers the rate)
   rate = CYP3A4_ASLpOH_Vmax / CYP3A4_ASLpOH_Km1 * ASL_c / (1 + AS_c / CYP3A4_ASpOH_Km1 + AS_c / CYP3A4_ASoOH_Km1 + ASL_c / CYP3A4_ASLpOH_Km1 + ASL_c / CYP3A4_ASLoOH_Km1)
11. CYP3A4_ASoOH (biochemical reaction): AS_c [cell] => ASoOH_c [cell]
   modifier: ASL_c [cell] (lowers the rate)
   rate = CYP3A4_ASoOH_Vmax / CYP3A4_ASoOH_Km1 * AS_c / (1 + AS_c / CYP3A4_ASpOH_Km1 + AS_c / CYP3A4_ASoOH_Km1 + ASL_c / CYP3A4_ASLpOH_Km1 + ASL_c / CYP3A4_ASLoOH_Km1)
12. CYP3A4_ASpOH (biochemical reaction): AS_c [cell] => ASpOH_c [cell]
   modifier: ASL_c [cell] (lowers the rate)
   rate = CYP3A4_ASpOH_Vmax / CYP3A4_ASpOH_Km1 * AS_c / (1 + AS_c / CYP3A4_ASpOH_Km1 + AS_c / CYP3A4_ASoOH_Km1 + ASL_c / CYP3A4_ASLpOH_Km1 + ASL_c / CYP3A4_ASLoOH_Km1)
13. Export_AS (transport): AS_c [cell] => AS_m [medium]
   rate = Export_AS_k * AS_c
14. Export_ASL (transport): ASL_c [cell] => ASL_m [medium]
   rate = Export_ASL_k * ASL_c
15. Export_ASLoOH (transport): ASLoOH_c [cell] => ASLoOH_m [medium]
   rate = Export_ASLoOH_k * ASLoOH_c
16. Export_ASLpOH (transport): ASLpOH_c [cell] => ASLpOH_m [medium]
   rate = Export_ASLpOH_k * ASLpOH_c
17. Export_ASoOH (transport): ASoOH_c [cell] => ASoOH_m [medium]
   rate = Export_ASoOH_k * ASoOH_c
18. Export_ASpOH (transport): ASpOH_c [cell] => ASpOH_m [medium]
   rate = Export_ASpOH_k * ASpOH_c
19. Import_AS (transport): AS_m [medium] => AS_c [cell]
   rate = Import_AS_k * AS_m
20. Import_ASL (transport): ASL_m [medium] => ASL_c [cell]
   rate = Import_ASL_k * ASL_m
21. Import_ASLoOH (transport): ASLoOH_m [medium] => ASLoOH_c [cell]
   rate = Import_ASLoOH_k * ASLoOH_m
22. Import_ASLpOH (transport): ASLpOH_m [medium] => ASLpOH_c [cell]
   rate = Import_ASLpOH_k * ASLpOH_m
23. Import_ASoOH (transport): ASoOH_m [medium] => ASoOH_c [cell]
   rate = Import_ASoOH_k * ASoOH_m
24. Import_ASpOH (transport): ASpOH_m [medium] => ASpOH_c [cell]
   rate = Import_ASpOH_k * ASpOH_m
25. R_ASASL_c (biochemical reaction): ASL_c [cell] => AS_c [cell]
   rate = (k_CR_ASL_c + k_PON_ASL_c) * ASL_c
26. R_ASASL_m (biochemical reaction): ASL_m [medium] => AS_m [medium]
   rate = k_CR_ASL_m * ASL_m
27. R_oOH_m (biochemical reaction): ASLoOH_m [medium] => ASoOH_m [medium]
   rate = k_CR_ASL_m * ASLoOH_m
28. R_pOH_m (biochemical reaction): ASLpOH_m [medium] => ASpOH_m [medium]
   rate = k_CR_ASL_m * ASLpOH_m
29. UGT1A3_AS (biochemical reaction): AS_c [cell] => ASL_c [cell]
   rate = UGT1A3_AS_Vmax * AS_c / (UGT1A3_AS_Km1 + AS_c + AS_c * AS_c / UGT1A3_AS_KI1)

Parameters
CYP3A4_ASLoOH_Km1 = 3900; CYP3A4_ASLoOH_Vmax = 39.1342; CYP3A4_ASLpOH_Km1 = 1400; CYP3A4_ASLpOH_Vmax = 17.4446; CYP3A4_ASoOH_Km1 = 29700; CYP3A4_ASoOH_Vmax = 47.4985; CYP3A4_ASpOH_Km1 = 25600; CYP3A4_ASpOH_Vmax = 15.7336; Export_ASL_k = 0.021822; Export_ASLoOH_k = 0.0026674; Export_ASLpOH_k = 0.0011319; Export_AS_k = 0.002166
Export_ASoOH_k = 0.0015983; Export_ASpOH_k = 0.00079526; Import_ASL_k = 0.2754; Import_ASLoOH_k = 0.026122; Import_ASLpOH_k = 0.033729; Import_AS_k = 0.020335; Import_ASoOH_k = 0.00038875; Import_ASpOH_k = 0.0039614; Prot_k1 = 8.52; UGT1A3_AS_KI1 = 75000; UGT1A3_AS_Km1 = 12000; UGT1A3_AS_Vmax = 13.5862
fu_AS = 0.22; fu_ASL = 0.22; k_CR_ASL_c = 3.55e-05; k_CR_ASL_m = 0.005; k_PON_ASL_c = 0.0043734; k_PON_OH_c = 0.0039829